Regulator: uridine
Type: small molecule
Organism: Homo sapiens
Identifier: CHEBI:16704

Targets:
- uridine (small molecule) up-regulates the quantity of cytidine (small molecule) as its precursor. PMID 24183806
- uridine (small molecule) up-regulates the quantity of uridine 5'-monophosphate(2-) (small molecule) as its precursor. PMID 11306702, PMID 27239701, PMID 35583288